Relations between molecules in a Homo sapiens pathway from NCI Pathway Interaction Database.
The pairs below are inferred automatically from reactions and complexes. Any citations are for those, not for the pair itself.

Found in complexes with one another: ACVR1, FKBP1A.
Found in complexes with one another: ACVRL1, FKBP1A.

Genes (3): ACVR1, ACVRL1, FKBP1A

Pathway: ALK1 pathway